LAMB4: pathway-derived functional interactions
Reactome functional interaction network. Organism: Homo sapiens.

- LAMB4 acts on [catalysis, same complex] FYN.
- LAMB4 is acted on by [catalysis, same complex, shared input] PTK2, PTK2B.
- LAMB4 is functionally linked, without direction, to [same complex, shared input] ACTB, ACTBL2, ACTG1, ACTN1, ACTN2, ACTN4, CAV1, DMBT1, FLNA, FLNB, ITGA1, ITGA10, ITGA11, ITGA2, ITGA2B, ITGA3, ITGA4, ITGA5, ITGA6, ITGA7, ITGA8, ITGA9, ITGAD, ITGAE, ITGAL, ITGAM, ITGAV, ITGAX, ITGB1, ITGB2, ITGB4, ITGB5, ITGB6, ITGB7, ITGB8, ITGBL1, VCL.
- LAMB4 is functionally linked, without direction, to [same complex] COL10A1, COL11A1, COL11A2, COL12A1, COL13A1, COL14A1, COL15A1, COL16A1, COL17A1, COL1A1, COL1A2, COL20A1, COL27A1, COL2A1, COL3A1, COL4A1, COL4A2, COL4A3, COL4A4, COL4A5, COL4A6, COL5A1, COL5A2, COL5A3, COL6A1, COL6A2, COL6A3, COL8A1, COL8A2, COL9A1, COL9A2, COL9A3, FN1.
- LAMB4 is functionally linked, without direction, to [shared input] LIMS1, PARVA, PARVB.